NDUFV1: innate immunity interactions
Curated in InnateDB. Organism: Homo sapiens.

ADRB2 physically associates with NDUFV1 (physical association). coimmunoprecipitation, epithelial cell, embryonic kidney cell line, PMID 23798571